A drug

Properties:
Source: Citrus aurantium
Component: d-Limonene, Naringin, Neohesperidin, Rhoifolin, Limonin, Pectin, Monoterpene alcohols, Monoterpene ester, Monoterlpene carbonyls, Sesquiterpenes, Coumarins, 2-Alkenyl

Efficacy:
Pharmaceutic aid (flavor)

Name of this drug: Orange peel syrup (JP19)
KEGG drug D06501

Classification:
Therapeutic category of drugs in Japan > 2  Agents affecting individual organs > 23  Digestive organ agents > 233  Stomachics and digestives > 2333  Bitter agents
Crude drugs > Dicot plants: rosids > Rutaceae (rue family)
Drugs listed in the Japanese Pharmacopoeia > Crude drugs

Comment:
Rutaceae (rue family) Citrus aurantium peel
Major component: Limonene
Therapeutic category: 2333

Cross-references:
PubChem: 47208157
